Organism: Homo sapiens

Regulation collected from pathway and interaction resources:
- AR (Androgen receptor) regulates transcription of [this gene product] [HTRIdb; PMID 20610535]

Target: LINC03042
Identifier: Q6ZUL3
Protein name: Uncharacterized protein LINC03042